A compound

Properties:
Formula: C34H38N4O5
Exact mass: 582.2842
Mol weight: 582.69

This compound is Aralionine A.
KEGG compound C09999

Cross-references:
CAS: 21761-48-8
PubChem: 12185
KNApSAcK: C00001994
NIKKAJI: J112.543E
